L-lactaldehyde degradation (anaerobic)

Source: MetaCyc pathway diagram

Processes:
1. (S)-lactaldehyde + NADH + H+ <=> (S)-propane-1,2-diol + NAD+
   catalysed by: FucO (needs or is activated by Fe2+) (inhibited by pyridine 3-aldehyde adenine dinucleotide, Zn2+, (S)-propane-1,2-diol, 3-acetyl pyridine adenine dinucleotide); RhaZ

Identifier: PWY0-1315
